Category: NDC80 kinetochore complex
Organism: Homo sapiens
Source: HGNC, mainclass

Members (4):
1. NDC80, NUF2, SPC24, SPC25